# Arf-GAP with GTPase, ANK repeat and PH domain-containing protein 2
KEGG ortholog K17848
Symbol: AGAP2

Pathways:
* FoxO signaling pathway (map04068)
* Endocytosis (map04144)

Functional classification:
* KEGG Orthology (KO) > Brite Hierarchies > Protein families: genetic information processing > Membrane trafficking
* Membrane trafficking > Endosome - Golgi transport > Arf GTPases and associated proteins > Arf GTPase associated proteins

Genes in model organisms:
* Homo sapiens (human): AGAP2
* Mus musculus (house mouse): Agap2
* Rattus norvegicus (rat): Agap2
* Danio rerio (zebrafish): agap2

References:
* Xia C et al. GGAPs, a new family of bifunctional GTP-binding and GTPase-activating proteins. Mol Cell Biol 23:2476-88 (2003) doi:10.1128/MCB.23.7.2476-2488.2003
